Organism: Synechococcus sp. (strain CC9902)

Member: Anhydro-N-acetylmuramic acid kinase, gene anmK (Syncc9902_0378), UniProt Q3AZX9, EC 2.7.1.170
  1,6-anhydro-N-acetyl-beta-muramate + ATP + H2O = N-acetyl-D-muramate 6-phosphate + ADP + H(+) [RHEA:24952]
  Evidence for the pathway: by sequence model

Pathway: 1,6-anhydro-N-acetylmuramate degradation (amino-sugar metabolism) in Synechococcus sp. (strain CC9902).
